aclacinomycin biosynthesis

13 reactions in ModelSEED biochemistry, ordered through shared intermediates.

1. unnamed reaction (rxn41930): NADP + 9-hydroxy-3,5,7,11,13,15,17,19-octaoxohenicosanoyl-[acp] <=> NADPH + H+ + 3,5,7,9,11,13,15,17,19-nonaoxohenicosanoyl-[acp]
2. unnamed reaction (rxn42556): 9-hydroxy-3,5,7,11,13,15,17,19-octaoxohenicosanoyl-[acp] <=> H2O + H+ + Polyketide-ACP-Proteins + 6-[3-hydroxy-2-(3,5,7-trioxononanoyl)phenyl]-3,5-dioxohexanoate
3. unnamed reaction (rxn44186): 6-[3-hydroxy-2-(3,5,7-trioxononanoyl)phenyl]-3,5-dioxohexanoate => 2 H2O + H+ + 12-Deoxyaklanonic acid
4. unnamed reaction (rxn39748): O2 + H+ + 12-Deoxyaklanonic acid => H2O + Aklanonic acid
5. S-adenosyl-L-methionine:aklanonic-acid O-methyltransferase (rxn04512): S-Adenosyl-L-methionine + Aklanonic acid <=> S-Adenosyl-homocysteine + Aklanonic acid methyl ester. EC 2.1.1.-, 2.1.1.288
6. R06681 (rxn04513): Aklanonic acid methyl ester <=> Aklaviketone
7. aklavinone:NADP+ 7-oxidoreductase (rxn39749): NADPH + H+ + Aklaviketone <=> NADP + Aklavinone. EC 1.1.1.362; dG'0 -2.2 +/- 0.4 kcal/mol (eQuilibrator)
8. dTDP-L-rhodosamine:aklavinone L-rhodosaminyltransferase (rxn16172): Aklavinone + dTDP-L-rhodosamine <=> H+ + dTDP + Aclacinomycin T. EC 2.4.1.-, 2.4.1.326; dG'0 -4.8 +/- 0.7 kcal/mol (eQuilibrator)
9. dTDP-L-2-deoxyfucose:aclacinomycin-T L-2-deoxyfucosyltransferase (rxn16173): Aclacinomycin T + dTDP-L-2-deoxyfucose <=> H+ + dTDP + Aclacinomycin S. EC 2.4.1.-, 2.4.1.327; dG'0 -4.0 +/- 0.7 kcal/mol (eQuilibrator)
10. unnamed reaction (rxn46578): dTDP-beta-L-rhodinose + Aclacinomycin S <=> H+ + dTDP + Aclacinomycin N. dG'0 -4.0 +/- 0.7 kcal/mol (eQuilibrator)
11. aclacinomycin N:oxygen oxidoreductase (rxn16175): O2 + Aclacinomycin N => H2O2 + Aclacinomycin A. EC 1.1.3.-, 1.1.3.45
12. aclacinomycin A:oxygen oxidoreductase (rxn16176): O2 + Aclacinomycin A => H2O2 + Aclacinomycin Y. EC 1.3.3.-, 1.3.3.14
13. unnamed reaction (rxn45346): 9 H+ + 9 Malonyl-CoA + Propionyl-CoA + Polyketide-ACP-Proteins <=> 10 CoA + 9 CO2 + 3,5,7,9,11,13,15,17,19-nonaoxohenicosanoyl-[acp]

Classes: Antibiotic Biosynthesis; Secondary Metabolite Biosynthesis